Caption: Model of siderophore, IAA, sulfur, and GSH metabolic pathways in EG16 inferred from the genome of Enterobacter cloacae ATCC 13047. Colored text boxes represent the different metabolic pathways, with yellow for the siderophore biosynthesis pathway, purple for the IAA biosynthesis pathway, dark blue for the common part of the siderophore and IAA biosynthesis pathways, green for the sulfur metabolic pathway, light blue for the GSH biosynthesis pathway, and red for the l-methionine biosynthesis pathway.
Paper: Survival Strategies of the Plant-Associated Bacterium Enterobacter sp. Strain EG16 under Cadmium Stress. Yanmei Chen, et al. Appl Environ Microbiol. 2016 Mar 15;82(6):1734-1744. PMC4784038, FIG 5
Pathway figure: Model of siderophore, IAA, sulfur, and GSH metabolic pathways in EG16 inferred from the genome of Enterobacter cloacae ATCC 13047
